Organism: Desulfovibrio vulgaris Hildenborough
Source: RegPrecise 3
Regulator type: Transcription factor
Size: 2 genes in 1 operons
Method: comparative genomics reconstruction; positions are relative to the first gene's start codon

Regulated operons:
- DVU0132-DVU0133. Site: TGTAAAAAAAGCTGACA at -442 (score 5.3). Genes: DVU0132: TSUP family protein; DVU0133: hypothetical membrane protein.

Regulon: DVU0110 regulon
Regulator family: Fis
Regulator locus tag: DVU0110
Regulog: DVU0110 - Desulfovibrionales
